p38 MAPK signaling pathway
Gallus gallus pathway, WikiPathways WP803
This pathway was inferred from Homo sapiens pathway WP400 (r95117)] with a 91.0% conversion rate.
Classified as: p38 MAPK signaling pathway

p38 MAPKs are members of the MAPK family that are activated by a variety of environmental stresses and inflammatory cytokines. Stress signals are delivered to this cascade by members of small GTPases of the Rho family (Rac, Rho, Cdc42). As with other MAPK cascades, the membrane-proximal component is a MAPKKK, typically a MEKK or a mixed lineage kinase (MLK). The MAPKKK phosphorylates and activated MKK3/5, the p38 MAPK kinase. MKK3/6 can also be activated directly by ASK1, which is stimulated by apoptotic stimuli. P38 MAK is involved in regulation of Hsp27 and MAPKAP-2 and several transcription factors including ATF2, STAT1, THE Max/Myc complex, MEF-2, ELK-1 and indirectly CREB via activation of MSK1.

Interactions (the order is not curated; it follows the arrows of the diagram):
1. TGFB2 is linked to ChALK5
2. ChALK5 -> MAP3K7
3. MAP3K7 -> MAP2K6
4. MAP2K6 -> MAPK14
5. MAPK14 -> PLA2G4A
6. MAPK14 -> MKNK1
7. MAPK14 -> MAPKAPK5
8. MAPK14 -> MAPK14 (Translocate)
9. MKNK1 -> Translation
10. MAPKAPK5 -> HSPB1
11. MAPK14 -> MAPKAPK2
12. MAPK14 -> RPS6KA5
13. MAPK14 -> ELK1
14. MAPK14 -> MEF2D
15. MAPK14 -> (MAX, MYC)
16. MAPK14 -> STAT1
17. MAPK14 -> ATF2
18. MAPK14 -> DDIT3
19. MAPKAPK2 -> MAPKAPK2 (Translocate)
20. MAPKAPK2 -> CREB1
21. MAPKAPK2 -> HSPB1
22. RPS6KA5 -> CREB1
23. RPS6KA5 -> HMGN1
24. Stress: Osmotic shock g-radiation, Anisomycin -> CDC42
25. Stress: Osmotic shock g-radiation, Anisomycin -> cRac1A
26. CDC42 -> MAP3K9
27. MAP3K9 -> MAP2K4
28. MAP3K9 -> MAP2K6
29. MAP2K4 -> MAPK14
30. cRac1A -> MAP3K9
31. cRac1A -> MAP3K1
32. MAP3K1 -> MAP2K4
33. (TRAF2, RIPK1, DAXX, TRADD) is linked to FASL, Inflammatory Cytokines, UV, etc.
34. (TRAF2, RIPK1, DAXX, TRADD) -> MAP3K5
35. MAP3K5 -> [Apoptosis]
36. MAP3K5 -> MAP2K6
37. (GRB2, SHC1, RASGRF1) is linked to HRAS
38. HRAS -> cRac1A
39. RASGRF1 is linked to Growth Factors, UV Trophic Factors, etc.
40. Transcription factors drives transcription or translation of DNA transcription
41. DNA transcription -> Cytokines Production, Apoptosis, etc.

Genes and proteins (32): MAPKAPK2, GRB2, TRAF2, MAPKAPK5, HSPB1, SHC1, MAP2K6, MAP3K9, cRac1A, ChALK5, MEF2D, ATF2, STAT1, CREB1, MAP3K5, MKNK1, MAP3K7, RIPK1, RPS6KA5, MAPK14, MAX, HRAS, CDC42, HMGN1, PLA2G4A, MAP2K4, RASGRF1, TGFB2, DAXX, MAP3K1, MYC, TRADD

Linked pathways: Apoptosis
Notes on components:
- RIPK1: receptor (TNFRSF)-interacting serine-threonine kinase 1
- RASGRF1: PDZ domain containing guanine nucleotide exchange
References:
- Herlaar E et al. (1999) p38 MAPK signalling cascades in inflammatory disease. Mol Med Today. PMID 10498912
- Ichijo H (1999) From receptors to stress-activated MAP kinases. Oncogene. PMID 10557099
- Kyriakis JM (1999) Making the connection: coupling of stress-activated ERK/MAPK (extracellular-signal-regulated kinase/mitogen-activated protein kinase) core signalling modules to extracellular stimuli and biological responses. Biochem Soc Symp. PMID 10207619
- Lewis TS et al. (2000) Identification of novel MAP kinase pathway signaling targets by functional proteomics and mass spectrometry. Mol Cell. PMID 11163208
- Li S et al. (1999) Cell-type-specific activation of p38 protein kinase cascades by the novel tumor promoter palytoxin. Toxicol Appl Pharmacol. PMID 10527909
- Roberson MS et al. (1999) Activation of the p38 mitogen-activated protein kinase pathway by gonadotropin-releasing hormone. Endocrinology. PMID 10067858
- Tibbles LA et al. (1999) The stress-activated protein kinase pathways. Cell Mol Life Sci. PMID 10487205
- Wysk M et al. (1999) Requirement of mitogen-activated protein kinase kinase 3 (MKK3) for tumor necrosis factor-induced cytokine expression. Proc Natl Acad Sci U S A. PMID 10097111